Pathway figure: MTOR signaling pathway
Paper: Lower cytoplasmic expression of DDIT4 is associated with poor prognosis in gastric cancer patients. Masoumeh Dehghan Manshadi, et al. Discov Oncol. 2025 Dec;16(NA). PMC11929655, F1
Text mining of the figure suggests these Homo sapiens genes: TSC1, TSC2, RHEB, MTOR, DDIT4

Caption: The mTOR signaling pathway. In normal conditions (left), the growth factor activates AKT, which phosphorylates TSC2. This phosphorylation promotes the association of TSC2 with 14-3-3 protein, leading to formation of TSC1-pTSC2-(14-3-3) complex and mTOR activation via the GTP-binding protein Rheb (RHEB), resulting in increased cell growth. In contrast, under hypoxic conditions (right), increased expression of DDIT4 leads to formation of DDIT4 and 14-3-3 complex, therefor, the TSC1-pTSC2-(14-3-3) complex is not formed and leads to inactivation of mTOR signaling pathway
